Organism: Homo sapiens

Regulation collected from pathway and interaction resources:
hsa-miR-210-3p targets the mRNA of [this gene product] [miRTarBase, ncRDeathDB; PMID 22387901, 23618526, 31974607]
hsa-miR-210-5p targets the mRNA of [this gene product] [ncRDeathDB; PMID 22387901]
Binding partners, no direction known: APP [HINT, InnateDB; PMID 21244100, 21832049]; PRNP [Lit-BM-17, SPIKE; PMID 18482256]; PRNP [Lit-BM-17, SPIKE; PMID 18482256]

Intercellular roles and location: intracellular

Target: AIFM3
Identifier: Q96NN9
Protein name: Apoptosis-inducing factor 3